SutR - Micrococcineae
Micrococcineae, RegPrecise 3

Biological process: Sulfur metabolism
Effector: Sulfate
Regulator family: ArsR
Regulator type: Transcription factor
Regulation mode: repressor
Genomes: Brevibacterium linens BL2 (2 genes); Arthrobacter sp. FB24 (2 genes); Brachybacterium faecium DSM 4810 (2 genes); Jonesia denitrificans DSM 20603 (2 genes)
Most common sites: ATGATGATTTCATCAT, ATGATGGATTCATCAT, ATGATGTTTTCATCAT

Regulated gene orthologs, most conserved first:
- sutR (Predicted sulfate transport transcriptional regulator SutR, ArsR family): 4 of 4 genomes (BlinB01001215, Arth_3028, Bfae_02300, Jden_2464)
- sufP (Predicted sulfate permease): 4 of 4 genomes (BlinB01001216, Arth_3029, Bfae_02290, Jden_2465)
